Pathway figure: Network of RALF–FER Signaling in Plant Immunity.FER and LLGs respond to RALF23, which is cleaved by S1P, and modulate plant immunity, whereas LRXs mediate RALF signaling to maintain cell growth
Paper: RALF–FERONIA Signaling: Linking Plant Immune Response with Cell Growth. Xin Zhang, et al. Plant Commun. 2020 Jul 13;1(4):100084. PMC7747976, F1
Text mining of the figure suggests these Homo sapiens genes: MBTPS1, ABI2, RPN1, EBPL, ANXA1, RPS2, RPS6KA5, FER, RHOG, RAC1, RAC2, RAC3

Caption: Network of RALF–FER Signaling in Plant Immunity.FER and LLGs respond to RALF23, which is cleaved by S1P, and modulate plant immunity, whereas LRXs mediate RALF signaling to maintain cell growth. RALF23-FER-LLGs destabilize the formation of the FLS2–BAK1 complex. Fusarium oxysporum secretes F-RALF peptides that hijack the RALF–FER pathway, leading to the phosphorylation of F. oxysporum MAPK FMK1 and potentially facilitating host infection, together with the suppression of PDF1.2 expression. FER modulates auxin, abscisic acid (ABA), ethylene (ET), Ca2+, reactive oxygen species (ROS), MAPK phosphorylation, and pH to affect cell growth and immunity. FER interacts with and phosphorylates RIPK, modulating AHA2 activity. RIPK phosphorylates RIN4, which is detected by RPM1 and RPS2, triggering immune responses. ANX1 also inhibits ETI responses by inhibiting RPM1 and RPS2. PBL13, a homolog of RIPK, interacts with RBOHD to regulate NADPH oxidase-induced ROS production. FER mediates RALF1-induced mRNA alternative splicing via GRP7, which also interacts with FLS2, EFR, and their transcripts. Positive regulatory actions are indicated by arrows, negative regulatory actions are indicated by bars, physical interactions between different proteins are indicated by solid lines and potential physical interactions are indicated by dashedotted lines. Question marks denote mechanisms that remain to be empirically demonstrated.
